MNXR194329: reaction in the MetaNetX namespace

Reaction: octyl benzoate + CoA = benzoyl-CoA + octan-1-ol
Mass and charge balanced.
Compounds:
- octyl benzoate (MNXM1119353; chebi:156236), C15H22O2, charge 0, SMILES CCCCCCCCOC(=O)C1=CC=CC=C1
- CoA (MNXM727276; chebi:57287), C21H32N7O16P3S, charge -4, SMILES CC(C)(COP(=O)([O-])OP(=O)([O-])OC[C@H]1O[C@@H](N2C=NC3=C2N=CN=C3N)[C@H](O)[C@@H]1OP(=O)([O-])[O-])[C@@H](O)C(=O)NCCC(=O)NCCS
- benzoyl-CoA (MNXM1363941; chebi:57369), C28H36N7O17P3S, charge -4, SMILES CC(C)(COP(=O)([O-])OP(=O)([O-])OC[C@H]1O[C@@H](N2C=NC3=C2N=CN=C3N)[C@H](O)[C@@H]1OP(=O)([O-])[O-])[C@@H](O)C(=O)NCCC(=O)NCCSC(=O)C1=CC=CC=C1
- octan-1-ol (MNXM2410; chebi:16188), C8H18O, charge 0, SMILES CCCCCCCCO

The same reaction in each source database:
- Rhea 64852: octan-1-ol + benzoyl-CoA = octyl benzoate + CoA
